ITGA5-ITGB1-ADAM15 complex

Organism: Homo sapiens

Subunits
Disintegrin and metalloproteinase domain-containing protein 15 (ADAM15, UniProt Q13444), EC 3.4.24.-. Active metalloproteinase with gelatinolytic and collagenolytic activity. Plays a role in the wound healing process. Mediates both heterotypic intraepithelial cell/T-cell interactions and homotypic T-cell aggregation. Inhibits beta-1 integrin-mediated cell adhesion and migration of airway smooth muscle cells. Suppresses cell motility on or towards fibronectin possibly by driving alpha-v/beta-1 integrin (ITAGV-ITGB1) cell surface expression via ERK1/2 inactivation. Cleaves E-cadherin in response to growth factor deprivation. Plays a role in glomerular cell migration. Plays a role in pathological neovascularization. May play a role in cartilage remodeling. May be proteolytically processed, during sperm epididymal maturation and the acrosome reaction. May play a role in sperm-egg binding through its disintegrin domain.
Integrin alpha-5 (ITGA5, UniProt P08648). Integrin alpha-5/beta-1 is a receptor for fibronectin and fibrinogen. It recognizes the sequence R-G-D in its ligands. In case of HIV-1 infection, the interaction with extracellular viral Tat protein seems to enhance angiogenesis in Kaposi's sarcoma lesions.
Integrin beta-1 (ITGB1, UniProt P05556)